Computational Models Accurately Predict Multi-Cell Biomarker Profiles in Inflammation and Cancer
Computational Models Accurately Predict Multi-Cell Biomarker Profiles in Inflammation and Cancer. Carol L. Fischer, et al. Sci Rep. 2019;9:10877. PMC6659691, F1

An illustration shows the general process for creating single cell and multi-cell computational models that were validated directly by comparing the predicted results against the chemokine and cytokine profiles produced from the same cells grown in single cell and multi-cell cultures. (A) Cell-specific computational models were created in a series of successive steps. Information from high quality genomic, transcriptomic, proteomic, and metabolomic datasets were downloaded into the computational network library and used to create computational models for single GE KER, DC, and HTL. We used these individual models to create GE KER + DC + HTL multi-cell computational models to predict the effects of inflammatory events. The predicted responses were validated against the observed responses of the same cells grown in multi-cell cultures. (B) In multi-cell cultures, each cell type reacts to both the presence of an added LPS agonist as well as the presence of chemokines and cytokines produced from adjacent cells, and vice versa. (C) The autocrine and paracrine responses of the multi-cell interaction were modeled and the IFNG pathway is included as an example. The predictive responses were calculated using Michaelis Menton kinetics; mass action kinetics; as ordinary differential equations (ODEs). ODEs contained the reaction; enzyme; initial concentrations of protein intermediate reactants; and the Ka, Km, kcat, and Vmax parameters of the reactants at each step of the signaling process.

Automatic matches of the figure's words to Homo sapiens gene names (unchecked): IFNG, IL4, IL13, IL10, CSF2, IFNGR2, IL18, IL22, JAK2, CD28, CD40LG, IL2, CD86, CD80, TLR4, CD40, TNF, VEGFA, CXCL10, CCL20
